Pathway figure: Metabolic imbalance is the source of biomarkers in osteoporosis In osteoporosis, a balanced activity between osteoblasts and osteoclasts is of utmost importance
Paper: Soluble Biomarkers of Osteoporosis and Osteoarthritis, from Pathway Mapping to Clinical Trials: An Update. Előd Ernő Nagy, et al. Clin Interv Aging. 2020;15:501-518. PMC7152733, F1
Possible Homo sapiens genes, matched automatically to the figure's text: CTSK, DPYD

Caption: Metabolic imbalance is the source of biomarkers in osteoporosis In osteoporosis, a balanced activity between osteoblasts and osteoclasts is of utmost importance. An imbalance between the bone-forming and disturbing activities on the hand of the latter results in altered bone formation and eventually osteoporosis. Bone turnover biomarkers are promising candidates to monitor these molecular changes in this microcosm. Collagen type I produced by osteoblasts is of key importance in bone integrity and homeostasis. Under proteolytic activity promoted by osteoclast derived CTSK, collagen type I is degraded into several remnants, like CTX-I, NTX, PYD, and DPD. These collagen degradation products are candidate molecules for laboratory diagnosis of osteoporosis from biological fluids (patients’ sera and urine), CTX-I being currently the most widely accepted BTM for this clinical purposes. On the other hand, procollagens and osteocalcin are key participants in bone metabolism. According to the current guidelines PINP is considered the clinical counterpart of CTX-I, as a BTM of osteoporosis. Wnt signal molecules have a cardinal role in the interplay of cellular participants in bone tissues. Osteocyte derived sclerostin and DKKs secreted by BMSCs and osteoblasts, as inhibitors of the Wnt pathways and subsequently bone formation are two nominee molecules for future perspectives. Arrows in green represent activation or secretory mechanisms. Arrows in red indicate inhibition or degradation mechanisms.Abbreviations: DPD, deoxypyridinoline; PYD, pyridinoline; NTX, amino-terminal cross-linking telopeptide of type I collagen; CTSK, cathepsin K; CTX, carboxy-terminal cross-linking telopeptide of type I collagen; TRACP, tartrate-resistant acid phosphatase; OC, osteocalcin ; PICP, procollagen type I C propeptide; PINP, procollagen type I N propeptide ; ALP, alkaline phosphatase; BALP, bone-specific alkaline phosphatase.
